GENOMES UNCOUPLED1-independent retrograde signaling targets the ethylene pathway to repress photomorphogenesis
GENOMES UNCOUPLED1-independent retrograde signaling targets the ethylene pathway to repress photomorphogenesis. Charlotte M M Gommers, et al. Plant Physiol. 2021 Jan;185(1):67-76. PMC8133597, F4

Graphic summary. ET represses cotyledon opening via ETHYLENE INSENSITIVE3 (EIN3) and EIN3-LIKE1 (EIL1). Retrograde signals, induced by lincomycin, repress cotyledon separation via two pathways: a GENOMES UNCOUPLED1 (GUN1)-dependent repression of photomorphogenesis-inducing factors (e.g. GOLDEN2-LIKE1, GLK1), and a GUN1-independent induction of EIN3/EIL1 co-targets. “X” represents a repressor of cotyledon separation downstream of EIN3/EIL1 that is induced by ET and by chloroplast signals independently of GUN1. X is likely a gene (or set of genes) regulated redundantly by EIN3 and EIL1.
